Drug: Sudotaxel zendusortide (USAN/INN)
KEGG drug D12580

## Properties
  Formula: C179H248N28O57
  Exact mass: 3701.7368
  Mol weight: 3704.03

## Efficacy
  Antineoplastic, Sortilin inhibitor

## Targets
  SORT1

## Pathways of the targets
  Lysosome (hsa04142)
  Neurotrophin signaling pathway (hsa04722)
  Cholesterol metabolism (hsa04979)

## Classification
  Target-based classification of drugs > Not elsewhere classified > Cellular process > Membrane trafficking > SORT1

## Comment
  Peptide-drug conjugate

## Cross-references
  CAS: 2473125-34-5
  PubChem: 497620993
